Reaction: (1R,4R)-dihydrocarvone (MNXM1105054) + Acceptor (MNXM8975) = (R)-carvone (MNXM1370994) + a reduced two electron carrier (MNXM36)
Not balanced or not checked.
Compounds:
- (1R,4R)-dihydrocarvone (MNXM1105054; chebi:154), C10H16O, charge 0, SMILES C=C(C)[C@@H]1CC[C@@H](C)C(=O)C1
- Acceptor (MNXM8975; keggC:C00028)
- (R)-carvone (MNXM1370994; chebi:15400), C10H14O, charge 0, SMILES C=C(C)[C@@H]1CC=C(C)C(=O)C1
- a reduced two electron carrier (MNXM36; metacycM:Donor-H2), H4*, charge 0, SMILES [H][*]([H])([H])[H]

The same reaction in each source database:
- MetaCyc: (+)-dihydrocarvone + an oxidized electron carrier <= (-)-carvone + a reduced two electron carrier
- ModelSEED: (1R,4R)-Dihydrocarvone + Acceptor = Carvol + Donor-H2

Names: (+)-dihydrocarvone:acceptor 1,6-oxidoreductase; RXN-9403.c; carvone reductase
EC numbers: 1.3.99.25 (carvone reductase)
Source identifiers: MetaCyc RXN-9403, ModelSEED rxn25545
MetaNetX MNXR122798
